MNXR207293: reaction in the MetaNetX namespace

Reaction: hydrogencarbonate [side 1] + S-Glutathionyl-Ethacrynic-Acid [side 1] + prostaglandin I2(1-) [side 2] = hydrogencarbonate [side 2] + S-Glutathionyl-Ethacrynic-Acid [side 2] + prostaglandin I2(1-) [side 1]
Mass and charge balanced. Transport between compartments.
Compounds:
- hydrogencarbonate (MNXM1094693; chebi:17544), CHO3, charge -1, SMILES [H]OC(=O)[O-]
- S-Glutathionyl-Ethacrynic-Acid (MNXM1372797; vmhM:HC02201), C23H25Cl2N3O9S, charge -1, SMILES C=C(CC)C(=O)C1=C(Cl)C(Cl)=C(OCC(=O)SC[C@H](N=C([O-])CCC(N)C([O])=O)C(O)=NCC(=O)O)C=C1
- prostaglandin I2(1-) (MNXM1560735; vmhM:prostgi2), C20H31O5, charge -1, SMILES CCCCC[C@H](O)/C=C\[C@@H]1[C@H]2C/C(=C/CCCC(=O)[O-])O[C@H]2C[C@H]1O

The same reaction in each source database:
- VMH r2307: Bicarbonate [cytosol] + prostaglandin I2(1-) [extracellular] + S-Glutathionyl-Ethacrynic-Acid [cytosol] => Bicarbonate [extracellular] + prostaglandin I2(1-) [cytosol] + S-Glutathionyl-Ethacrynic-Acid [extracellular]
